Pathway: L-asparagine biosynthesis
Organism: Ruminiclostridium cellulolyticum (strain ATCC 35319 / DSM 5812 / JCM 6584 / H10) (Clostridium cellulolyticum)

Class: Amino-acid biosynthesis

Sub-pathway: L-asparagine from L-aspartate (ammonia route)
Step 1 of 1: Aspartate--ammonia ligase, gene asnA (Ccel_2575), UniProt B8I6R1, EC 6.3.1.1
  L-aspartate + NH4(+) + ATP = L-asparagine + AMP + diphosphate + H(+) [RHEA:11372]
  Location: Cytoplasm
  Evidence for the pathway: by sequence model
